3-amino-2-hydroxy-4-methoxybenzoate diazotase
KEGG ortholog K25598
Symbol: creM
EC: 6.7.1.1

Reactions catalysed:
- ATP + 3-Amino-2-hydroxy-4-methoxybenzoate + Nitrite <=> AMP + Diphosphate + Cremeomycin + H2O (R12943)

Pathways:
- Biosynthesis of various antibiotics (map00998)
- Metabolic pathways (map01100)
- Biosynthesis of secondary metabolites (map01110)

Modules:
- Cremeomycin biosynthesis, aspartate/3,4-AHBA => cremeomycin (M00951)

Functional classification:
- Enzymes > 6. Ligases > 6.7  Forming nitrogen-nitrogen bonds > 6.7.1  Forming diazo bonds > 6.7.1.1  3-amino-2-hydroxy-4-methoxybenzoate diazotase

References:
- Waldman AJ et al. The Cremeomycin Biosynthetic Gene Cluster Encodes a Pathway for Diazo Formation. Chembiochem 16:2172-5 (2015) doi:10.1002/cbic.201500407
